SO1578 regulon
Shewanella sp ANA-3, RegPrecise 3

Biological process: Glutathione metabolism
Regulator family: TetR
Regulator locus tag: Shewana3_2864
Regulog: SO1578 - Shewanellaceae
Regulator type: Transcription factor
Regulation mode: repressor
Size: 3 genes in 2 operons
Method: comparative genomics reconstruction; positions are relative to the first gene's start codon

Regulated operons:
Operon SO1578
  Site: TTAACGGAACGATCGGTTAG at -112 (score 6.6)
  SO1578 (Shewana3_2864): Transcriptional regulator, TetR family
Operon SO1577-SO1576
  Site: CTAACCGATCGTTCCGTTAA at -63 (score 6.6)
  SO1577 (Shewana3_2865): Glutathione S-transferase (EC 2.5.1.18)
  SO1576 (Shewana3_2866): Glutathione S-transferase (EC 2.5.1.18)
